PYC1, pyruvate carboxylase 1 (Saccharomyces cerevisiae S288c)

Lipid-related gene in the LIPID MAPS Proteome Database (LMP007131). Gene ID 852818. UniProt P11154.

Synonyms: -
EC Number: 6.4.1.1
Catalytic Activity: ATP + pyruvate + HCO(3)(-) = ADP + phosphate + oxaloacetate.
Cofactor: Name=biotin; Xref=ChEBI:CHEBI:57586; Note=Biotin.;
Cofactor: Name=Zn(2+); Xref=ChEBI:CHEBI:29105;
Function: Pyruvate carboxylase catalyzes a 2-step reaction, involving the ATP-dependent carboxylation of the covalently attached biotin in the first step and the transfer of the carboxyl group to pyruvate in the second.
Pathway: Carbohydrate biosynthesis; gluconeogenesis.
Similarity: Contains 1 ATP-grasp domain. {ECO:0000255 PROSITE- ProRule:PRU00409}.
Similarity: Contains 1 biotin carboxylation domain
Similarity: Contains 1 biotin carboxylation domain. {ECO:0000305}.
Similarity: Contains 1 biotinyl-binding domain
Similarity: Contains 1 biotinyl-binding domain. {ECO:0000255 PROSITE-ProRule:PRU01066, ECO:0000305}.
Similarity: Contains 1 carboxyltransferase domain
Similarity: Contains 1 carboxyltransferase domain. {ECO:0000305}.
Subcellular Location: Cytoplasm.
Subunit: Homotetramer.
KEGG pathways: Biosynthesis of amino acids; Carbon metabolism; Citrate cycle (TCA cycle); Metabolic pathways; Pyruvate metabolism
BioCyc pathways: aspartate biosynthesis; gluconeogenesis; Y-YEASTTCA cycle, aerobic respiration
Reactome pathways: Biotin transport and metabolism; Defective AMN causes hereditary megaloblastic anemia 1; Defective BTD causes biotidinase deficiency; Defective CD320 causes methylmalonic aciduria; Defective CUBN causes hereditary megaloblastic anemia 1; Defective GIF causes intrinsic factor deficiency; Defective HLCS causes multiple carboxylase deficiency; Defective LMBRD1 causes methylmalonic aciduria and homocystinuria type cblF; Defective MMAA causes methylmalonic aciduria type cblA; Defective MMAB causes methylmalonic aciduria type cblB; Defective MMACHC causes methylmalonic aciduria and homocystinuria type cblC; Defective MMADHC causes methylmalonic aciduria and homocystinuria type cblD; Defective MTR causes methylmalonic aciduria and homocystinuria type cblG; Defective MTRR causes methylmalonic aciduria and homocystinuria type cblE; Defective MUT causes methylmalonic aciduria mut type; Defective TCN2 causes hereditary megaloblastic anemia; Defects in biotin (Btn) metabolism; Defects in cobalamin (B12) metabolism; Defects in vitamin and cofactor metabolism; Disease; Gluconeogenesis; Glucose metabolism; Glycogen storage diseases; Metabolism; Metabolism of carbohydrates; Metabolism of vitamins and cofactors; Metabolism of water-soluble vitamins and cofactors; Myoclonic epilepsy of Lafora
GO function: ATP binding (IEA); biotin carboxylase activity (IEA); DNA binding (IEA); metal ion binding (IEA); pyruvate carboxylase activity (IMP)
GO process: gluconeogenesis (IMP)
GO component: cytosol (IDA)
Domains: ATP-grasp fold; ATP-grasp fold, subdomain 1; ATP-grasp fold, subdomain 2; Aldolase-type TIM barrel; Biotin carboxylase, C-terminal; Biotin carboxylation domain; Biotin-binding site; Biotin/lipoyl attachment; Carbamoyl-phosphate synthase, large subunit, N-terminal; Carbamoyl-phosphate synthetase large subunit-like, ATP-binding domain; Carboxylase, conserved domain; Homeodomain-like; Pre-ATP-grasp domain; Pyruvate carboxylase; Pyruvate carboxyltransferase; Rudiment single hybrid motif; Single hybrid motif